MNXR184070: reaction in the MetaNetX namespace

Reaction: BCCP-monomers + N-4-aminobutylidene-eIF5A-lysine = 2 H(+) + EIF5A-LYSINE + a [deoxyhypusine synthase]-N-(4-aminobutylidene)-lysine
Mass and charge balanced.
Compounds:
- BCCP-monomers (MNXM16230; seedM:cpd22422), C6H14N2O*2, charge 2, SMILES [*][NH2+][C@@H](CCCC[NH3+])C([*])=O
- N-4-aminobutylidene-eIF5A-lysine (MNXM577146; seedM:cpd27552), C10H22N3O*2, charge 3, SMILES [*][NH2+][C@@H](CCCC/[NH+]=C\CCC[NH3+])C([*])=O
- H(+) (MNXM1; mnx:PROTON), H, charge 1, SMILES [H+]
- EIF5A-LYSINE (MNXM511717; seedM:cpd26997), C6H14N2O*2, charge 2, SMILES [*][NH2+][C@@H](CCCC[NH3+])C([*])=O
- a [deoxyhypusine synthase]-N-(4-aminobutylidene)-lysine (MNXM97430; metacycM:N-4-aminobutylidene-enzyme-lysine), C10H20N3O*2, charge 1, SMILES [*]N[C@@H](CCCC/N=C\CCC[NH3+])C([*])=O

The same reaction in each source database:
- ModelSEED rxn41461: EIF5A-LYSINE + N-4-aminobutylidene-enzyme-lysine = BCCP-monomers + N-4-aminobutylidene-eIF5A-lysine
